EC 7.1.2.2: H+-transporting two-sector ATPase (BRENDA) (part 4 of 8)
Reaction: ATP + H2O + 4 H+[side 1] = ADP + phosphate + 4 H+[side 2]

Sielaff, H.; Rennekamp, H.; Engelbrecht, S.; Junge, W. Functional halt positions of rotary FOF1-ATPase correlated with crystal structures (2008), Biophys. J., 95, 4979-4987.
Organisms: Escherichia coli
Natural substrates and products: ATP + H2O + H+/in -> ADP + phosphate + H+/out (the peripheral EF1, subunits a3b3gde, processes ADP/phosphate or ATP, and the membrane integral EFO, subunits ab2c10, translocates ions)
Substrates and products: ATP + H2O + H+/in -> ADP + phosphate + H+/out (the FOF1-ATPase is a rotary molecular motor. Driven by ATP-hydrolysis, its central shaft rotates in 80° and 40° steps, interrupted by catalytic and ATP-waiting dwells, structure-function relationship, overview)
Cofactors: ATP
Localisation: membrane
Variants: His-tagged enzyme immobilization on a glass support and labeling with biotinylated, fluorescently labeled F-actin by engineered Strep tags via streptactin/biotin
Subunits: homology modeling of the immobilized enzyme, structure, overview
Cloning: expression of His-tagged holoenzyme in Escherichia coli strain DK8
Names used: rotary FOF1-ATPase

Grover, G.J.; Marone, P.A.; Koetzner, L.; Seto-Young, D. Energetic signalling in the control of mitochondrial F1F0 ATP synthase activity in health and disease (2008), Int. J. Biochem. Cell Biol., 40, 2698-2701.
Organisms: Rattus norvegicus
Natural substrates and products: ATP + H2O + H+/in -> ADP + phosphate + H+/out (the mitochondrial F1F0 ATP synthase mitochondrial F1F0 ATP synthase is also an ATP hydrolase under ischemic conditions, and is a critical enzyme that works by coupling the proton motive force generated by the electron transport chain via proton transfer through the F0 or proton-pore forming domain of this enzyme to release ATP from the catalyticF1 domain. The enzyme is regulated by calcium, ADP, and inorganic phosphate as well as increased transcription through several pathways. Role of the F1F0 ATPase during myocardial ischemia and reperfusion, overview)
Substrates and products: ATP + H2O + H+/in -> ADP + phosphate + H+/out (the mitochondrial F1F0 ATP synthase is also an ATP hydrolase under ischemic conditions. A a conformational change in the F1F0 ATPase enzyme occurs when switching from synthase to hydrolase activity)
Cofactors: ATP
Inhibitors (-): aurovertin B (non-selective ATPase inhibitor); BMS-199264 (a benzopyran analogue, selectively inhibits F1F0 ATP hydrolase activity with no effect on ATP synthase activity, BMS-199264 has no effect on ATP before ischemia, but reduces the decline in ATP during ischemia); IF1 protein (the hydrolytic activity of the mitochondrial F1F0 ATP hydrolase, but not the synthase, is naturally inhibited by an 84 residue, heat-stable protein IF-1, which binds to F1F0 ATP hyrolase at the F1 domain with a 1:1 stoichiometry. In the absence of a proton motive force, IF-1 is a reversible, non-competitive inhibitor of ATPase hydrolase activity and is optimally functional at a pH below 7.0. The mechanism of IF-1 inhibition is via trapping of adenine nucleotides within the catalytic sites of F1); oligomycin (non-selective ATPase inhibitor)
Localisation: membrane; mitochondrion
Source tissue: heart (healthy and ischemic)
Names used: mitochondrial F1F0 ATP hydrolase

Lodeyro, A.F.; Castelli, M.V.; Roveri, O.A. ATP hydrolysis-driven H+ translocation is stimulated by sulfate, a strong inhibitor of mitochondrial ATP synthesis (2008), J. Bioenerg. Biomembr., 40, 269-279.
Organisms: Bos taurus
Natural substrates and products: ATP + H2O + H+/in -> ADP + phosphate + H+/out
Cofactors: ATP
Metals and ions: Mg2+
Activators (+): sulfate (ATP hydrolysis-driven H+ translocation is stimulated by sulfate, but sulfate is a partial inhibitor at low and a nonessential activator at high ATP concentrations of the ATPase activity of F1)
KM: kinetics, in presence and absence of sulfate, overview
Localisation: mitochondrion
Source tissue: heart
pH optimum: 8 (assay at)

Samra, H.S.; He, F.; Degner, N.R.; Richter, M.L. The role of specific beta-gamma subunit interactions in oxyanion stimulation of the MgATP hydrolysis of a hybrid photosynthetic F1-ATPase (2008), J. Bioenerg. Biomembr., 40, 69-76.
Organisms: Rhodospirillum rubrum
Localisation: chloroplast; membrane
Variants: K30C/A276C (alpha3beta3gamma, the mutant shows assembly as the wild-type enzyme complex); K30C/R278C (alpha3beta3gamma, the mutant shows assembly as the wild-type enzyme complex); pairs of cysteine residues were introduced into the twisted N- and C-terminal helices of the gamma subunit of the chloroplast F1-ATPase to test, via disulfide cross-linking, potential inter-helical movements involved in catalysis of ATP hydrolysis. Significant disulfide formation of 50-75% is observed between cysteines introduced at positions 30 and 31 in the N-terminal helix and 276 and 278 in the C-terminal helix, cross-linking has no apparent effect on catalysis; V31C/A276C (alpha3beta3gamma, the mutant shows assembly as the wild-type enzyme complex); V31C/R278C (alpha3beta3gamma, the mutant shows assembly as the wild-type enzyme complex)
Subunits: multimer (the ATP synthase enzymes of chloroplasts is composed of two protein segments, FO and F1, the chloroplast FO1 contains four different polypeptide subunits with a stoichiometry of I1II1III14IV1. The F1 segment contains the catalytic sites for ATP synthesis and hydrolysis. The chloroplast F1 is comprised of five different polypeptide subunits, alpha to epsilon, with a stoichiometry of alpha3beta3gamma1delta1epsilon1)
Names used: photosynthetic F1-ATPase

Zuo, J.; Vergara, S.; Kohno, S.; Holliday, L.S. Biochemical and functional characterization of the actin-binding activity of the B subunit of yeast vacuolar H+-ATPase (2008), J. Exp. Biol., 211, 1102-1108.
Organisms: Saccharomyces cerevisiae
Natural substrates and products: ATP + H2O + H+/in -> ADP + phosphate + H+/out; bacterially expressed B subunit from the yeast Saccharomyces cerevisiae binds actin filaments. Actin-binding activity confers on the B subunit of yeast a function that is distinct from its role in the enzymatic activity of the proton pump
Substrates and products: the enzyme B subunit binds purified polymerized actin from rabbit muscle
Cofactors: ATP
Metals and ions: Mg2+
Localisation: vacuolar membrane
Variants: mutations in the profilin-like region, actin-binding domain, of the B subunit reduced or eliminated the actin-binding activity. Mutants assemble properly with endogenous yeast subunits when expressed in B subunit-null yeast, and bafilomycin-sensitive ATPase activity is not significantly different from yeast transformed with wild-type B subunit. Yeast containing the mutant subunits grow as well at pH 7.5 as wild-type. Mutant B subunits are more sensitive to cycloheximide and wortmannin than those transformed with wild-type B subunits
pH optimum: 6.75 (assay at)
Cloning: expression of wild-type and mutant V-ATPase B subunits as maltose-binding protein fusion proteins in Escherichia coli
Purification: recombinant wild-type and mutant V-ATPase B subunits as maltose-binding protein fusion proteins from Escherichia coli
Names used: V-ATPase; vacuolar H+-ATPase

Shu, Y.G.; Lai, P.Y. Systematic kinetics study of FoF1-ATPase: analytic results and comparison with experiments (2008), J. Phys. Chem. B, 112, 13453-13459.
Organisms: Rhodobacter capsulatus, Spinacia oleracea
Natural substrates and products: ATP + H2O + H+/in <=> ADP + phosphate + H+/out [Spinacia oleracea, Rhodobacter capsulatus]
Substrates and products: ATP + H2O + H+/in <=> ADP + phosphate + H+/out (the binding of ATP and ADP/phosphate on an open site is competitive while that of ADP and phosphate is random. The chemical reaction of ATP hydrolysis takes place in the tight to loose, and vice versa, conformational changing, and is tightly coupled with transmembrane proton transport in Fo by the rotation of rotor. ATP can be reversibly synthesized and hydrolyzed in FoF1-ATPase, reversible reaction pathways of the enzyme F1, overview) [Spinacia oleracea, Rhodobacter capsulatus]
Cofactors: ATP [Spinacia oleracea, Rhodobacter capsulatus]
Metals and ions: Mg2+ (the motor requires a free magnesium ion as an indispensable cofactor to bring into service) [Spinacia oleracea, Rhodobacter capsulatus]
KM: steady-state Michaelis-Menten kinetics, investigation of the systematic kinetics of the holoenzyme FoF1-ATPase by a tri-site filled, random binding order, and stochastic mechanochemical tight coupling model, reaction dynamics, detailed overview [Spinacia oleracea, Rhodobacter capsulatus]
Localisation: chloroplast [Spinacia oleracea]; chromatophore [Rhodobacter capsulatus]
Source tissue: leaf [Spinacia oleracea, Rhodobacter capsulatus]
Names used: FoF1-ATPase [Spinacia oleracea, Rhodobacter capsulatus]

Okuno, D.; Fujisawa, R.; Iino, R.; Hirono-Hara, Y.; Imamura, H.; Noji, H. Correlation between the conformational states of F1-ATPase as determined from its crystal structure and single-molecule rotation (2008), Proc. Natl. Acad. Sci. USA, 105, 20722-20727.
Organisms: Bacillus sp. (in: Bacteria), Bacillus sp. (in: Bacteria) PS3
Reaction and mechanism: ATP + H2O + 4 H+[side 1] = ADP + phosphate + 4 H+[side 2] (structure-function relationship from F1 crystal structure in the stable conformational state, catalytic mechanism, F1 has 2 stable conformational states: ATP-binding dwell state and catalytic dwell state, betaDP is the catalytically active form, overview) [Bacillus sp. (in: Bacteria)]
Natural substrates and products: ATP + H2O + H+/in -> ADP + phosphate + H+/out [Bacillus sp. (in: Bacteria), Bacillus sp. (in: Bacteria) PS3]
Substrates and products: ATP + H2O + H+/in -> ADP + phosphate + H+/out (F1-ATPase is a rotary molecular motor driven by ATP hydrolysis that rotates the gamma-subunit against the alpha3beta3 ring, betaDP is the catalytically active form) [Bacillus sp. (in: Bacteria), Bacillus sp. (in: Bacteria) PS3]; structure-function relationship of the R84C/E190D/E391C mutant enzyme, overview [Bacillus sp. (in: Bacteria), Bacillus sp. (in: Bacteria) PS3]
Cofactors: ATP [Bacillus sp. (in: Bacteria)]
Inhibitors (-): adenosine-5'-(beta,gamma-imino)-triphosphate (inhibits F1 rotation) [Bacillus sp. (in: Bacteria)]; azide (inhibits F1 rotation) [Bacillus sp. (in: Bacteria)]
Localisation: membrane [Bacillus sp. (in: Bacteria)]; mitochondrion [Bacillus sp. (in: Bacteria)]
Variants: E190D (the mutation in the beta-subunit reduces the ATP hydrolysis) [Bacillus sp. (in: Bacteria)]; R84C/E190D/E391C (incorporating of a single copy of the mutant beta-subunit to construct the chimera F1, alpha3beta2beta(E190D/E391C)gamma(R84C) which shows slowed ATP hydrolysis) [Bacillus sp. (in: Bacteria)]
Subunits: structure analysis F1 has 2 stable conformational states: ATP-binding dwell state and catalytic dwell state [Bacillus sp. (in: Bacteria)]
Names used: F1-ATPase [Bacillus sp. (in: Bacteria)]

Sakai, H.; Moriura, Y.; Notomi, T.; Kawawaki, J.; Ohnishi, K.; Kuno, M. Phospholipase C-dependent Ca2+-sensing pathways leading to endocytosis and inhibition of the plasma membrane vacuolar H+-ATPase in osteoclasts (2010), Am. J. Physiol. Cell Physiol., 299, C570-C578.
Organisms: Mus musculus
Natural substrates and products: ATP + H2O + H+/in -> ADP + phosphate + H+/out
Metals and ions: Mg2+ (required)
Inhibitors (-): bafilomycin A1; Ca2+ (extracellular, inhibits the enzym ein osteoclast membranes, Ca2+ behaves as a negative feedback signal for osteoclast function)
Function: Ca2+ facilitates a dynamin- and V-ATPase-dependent endocytosis in association with with an inhibition of the plasma membrane V-ATPase, overview; physiological function (the protons secreted by the enzyme in osteoclast membrane into the closed extracellular compartment are essential for demineralization of calcified bone)
Localisation: plasma membrane (high enzyme content in the ruffled membrane facing the the bone surface)
Source tissue: osteoclast
Names used: plasma membrane V-ATPase; plasma membrane vacuolar H+-ATPase

Johnson, R.M.; Allen, C.; Melman, S.D.; Waller, A.; Young, S.M.; Sklar, L.A.; Parra, K.J. Identification of inhibitors of vacuolar proton-translocating ATPase pumps in yeast by high-throughput screening flow cytometry (2010), Anal. Biochem., 398, 203-211.
Organisms: Saccharomyces cerevisiae, Saccharomyces cerevisiae BY4741
Natural substrates and products: ATP + H2O + H+/in -> ADP + phosphate + H+/out [Saccharomyces cerevisiae, Saccharomyces cerevisiae BY4741]
Metals and ions: Mg2+ (required) [Saccharomyces cerevisiae]
Inhibitors (-): concanamycin A [Saccharomyces cerevisiae]; Disulfiram [Saccharomyces cerevisiae]; inhibitor screening, overview [Saccharomyces cerevisiae]
Localisation: enzyme localization study, overview [Saccharomyces cerevisiae]; vacuolar membrane [Saccharomyces cerevisiae]
pH optimum: 6.9-7 (assay at) [Saccharomyces cerevisiae]
Application: drug development (the enzyme is a target for development of specific inhibitors) [Saccharomyces cerevisiae]
Names used: V-ATPase [Saccharomyces cerevisiae]; vacuolar proton-translocating ATPase [Saccharomyces cerevisiae]

Wang, H.Q.; Xu, Y.X.; Zhao, X.Y.; Zhao, H.; Yan, J.; Sun, X.B.; Guo, J.C.; Zhu, C.Q. Overexpression of F0F1-ATP synthase alpha suppresses mutant huntingtin aggregation and toxicity in vitro (2009), Biochem. Biophys. Res. Commun., 390, 1294-1298.
Organisms: Mus musculus
Natural substrates and products: ATP + H2O + H+/in <=> ADP + phosphate + H+/out
Function: FOF1-ATP synthase plays a role in neurodegenerative diseases, including Alzheimer's disease and Parkinson's disease; physiological function (FOF1-ATP synthase synthesizes cellular ATP from ADP and inorganic phosphate. The FOF1-ATP synthase is localized in the mitochondria of eukaryotic cells, where it utilizes the electrochemical gradient, established across the inner mitochondrial membrane by oxidative phosphorylation, for the synthesis of ATP from ADP and inorganic phosphate. Recombinant ATP synthase alpha suppresses huntingtin aggregation when transiently overexpressed in SH-SY5Y cells, overview)
Localisation: mitochondrial membrane
Subunits: multimer (FOF1-ATP synthase is a multi-subunit protein)
Temperature optimum: 37 °C (assay at)
Cloning: transient overexpression of FOF1-ATP synthase alpha in human neuroblastoma SH-SY5Y cells
Names used: ATP synthase; F0F1-ATP synthase; F0F1-ATP synthase alpha; F0F1-ATPase; the FOF1-ATP synthase alpha belongs to the family of stress proteins HSP60

Yasuno, T.; Muneyuki, E.; Yoshida, M.; Kato-Yamada, Y. Modulation of nucleotide binding to the catalytic sites of thermophilic F1-ATPase by the epsilon subunit: implication for the role of the epsilon subunit in ATP synthesis (2009), Biochem. Biophys. Res. Commun., 390, 230-234.
Organisms: Bacillus sp. PS3
Inhibitors (-): strong inhibitory effect of the TF1 epsilon subunit on nucleotide binding
Function: physiological function (FoF1-ATPase/synthase consists of two rotary molecular motors: a water-soluble, ATP-driven F1 motor and a membrane embedded, H+-driven Fo motor. These molecular motors are connected together to couple ATP synthesis/hydrolysis and ion flow.The F1-ATPase hydrolyzes ATP into ADP and inorganic phosphate, and the hydrolysis of one ATP drives discrete 120° rotation of the gammaepsilon subunits relative to the other subunits)
Variants: alphaW463F/betaY341W (site-directed mutagenesis,)
Subunits: FoF1-ATPase/synthase consists of two rotary molecular motors: a water-soluble, ATP-driven F1 motor and a membrane embedded, H+-driven Fo motor, F1-ATPase is formed by 5 subunits types: alpha3beta3gammadeltaepsilon. F1-ATPase hydrolysis of one ATP drives discrete 120° rotation of the gammaepsilon subunits relative to the other subunits, structure analysis, overview. Strong inhibitory effect of the TF1 epsilon subunit on nucleotide binding, the presence of the extended epsilon subunit will change the rotational potential profile of gamma and epsilon subunits by changing the free energy difference between the nucleotide binding to high and low affinity binding sites. This may directly relate to the role of the epsilon subunit in efficient ATP synthesis under certain conditions
Names used: F1-ATPase; FoF1; FoF1-ATPase/synthase; TF1

Cheng, J.; Zhang, X.A.; Shu, Y.G.; Yue, J.C. F0F1-ATPase activity regulated by external links on beta subunits (2010), Biochem. Biophys. Res. Commun., 391, 182-186.
Organisms: Bacillus sp. PS3
Natural substrates and products: ATP + H2O + H+/in <=> ADP + phosphate + H+/out; modelling of regulation of FoF1-ATPase activity, overview
Metals and ions: Mg2+ (required)
pH optimum: 8 (assay at)
Temperature optimum: 37 °C (assay at)
Cloning: expression of subunit F1beta in Escherichia coli strain JM103, and of the beta subunit and fragments in Escherichia coli strain BL21(DE3)
Names used: FoF1-ATPase

Nakanishi-Matsui, M.; Kashiwagi, S.; Kojima, M.; Nonaka, T.; Futai, M. Roles of the beta subunit hinge domain in ATP synthase F1 sector: hydrophobic network formed by introduced betaPhe174 inhibits subunit rotation (2010), Biochem. Biophys. Res. Commun., 395, 173-177.
Organisms: Escherichia coli
Natural substrates and products: ADP + phosphate + H+/out -> ATP + H2O + H+/in
Substrates and products: ADP + phosphate + H+/out -> ATP + H2O + H+/in (the ATP synthase beta subunit hinge domain dramatically changes in conformation upon nucleotide binding, overview. The rotation speed of the gamma subunit and the structure of the beta subunit hinge domain are responsible for ATP synthesis activity)
Localisation: membrane
Variants: betaM159A (homology modeling shows a hydrophobic network, in which the Met159, Ile163, and Ala167 residues of the beta subunit are involved together with the mutant betaS174F, that stabilizes the conformation. Further replacement of betaMet159 with Ala or Ile weakens the hydrophobic network suppressing the ATPase activity as well as subunit rotation of betaS174F); betaM159I (homology modeling shows a hydrophobic network, in which the Met159, Ile163, and Ala167 residues of the beta subunit are involved together with the mutant betaS174F, that stabilizes the conformation. Further replacement of betaMet159 with Ala or Ile weakens the hydrophobic network suppressing the ATPase activity as well as subunit rotation of betaS174F); betaS174F (the F1 beta subunit mutation in the hinge domain lowers the gamma subunit rotation speed, and thus decreases the ATPase activity. Homology modeling shows that the amino acid replacement induces a hydrophobic network, in which the Met159, Ile163, and Ala167 residues of the beta subunit are involved together with the mutant betaPhe174, that stabilizes the conformation. Further replacement of betaMet159 with Ala or Ile weakens the hydrophobic network)
Subunits: the ATP synthase beta subunit hinge domain dramatically changes in conformation upon nucleotide binding, structure and modelling, overview
Cloning: expression of wild-type and mutant enzymes in Escherichia coli strain DK8
Names used: ATP synthase F1

Fujisawa, Y.; Kato, K.; Giulivi, C. Nitration of tyrosine residues 368 and 345 in the beta-subunit elicits FoF1-ATPase activity loss (2009), Biochem. J., 423, 219-231.
Organisms: Rattus norvegicus
Protein: Atp5f1b (P10719) (beta-subunit; Sprague-Dawley rats)
Natural substrates and products: ADP + phosphate + H+/out <=> ATP + H2O + H+/in
Metals and ions: Mg2+ (required)
Inhibitors (-): tyrosine nitration is a covalent post-translational protein modification associated with various diseases related to oxidative/nitrative stress, that leads to inactivation of the ATPase activity of the enzyme
Specific activity: activity of nitrated purified reconstituted recombinant wild-type and mutant F1-ATP synthases, overview; 1.77 µmol/min/mg (purified reconstituted recombinant mutant Y345F/Y368F F1-ATP synthase, ATPase activity, pH 7.5, 27°C); 2.017 µmol/min/mg (purified reconstituted recombinant mutant Y368F F1-ATP synthase, ATPase activity, pH 7.5, 27°C); 2.149 µmol/min/mg (purified reconstituted recombinant mutant Y345F F1-ATP synthase, ATPase activity, pH 7.5, 27°C); 2.402 µmol/min/mg (purified reconstituted recombinant wild-type F1-ATP synthase, ATPase activity, pH 7.5, 27°C)
Post-translational modification: tyrosine nitration is a covalent post-translational protein modification associated with various diseases related to oxidative/nitrative stress, that leads to inactivation of the ATPase activity of the enzyme. Mechanism and stoichiometry of the reaction of Tyr residues with tetranitromethane, overview
Variants: betaY345F (site-directed mutagenesis, the mutant shows 72% reduced inactivation by tyrosine nitration compared to the wild-type enzyme); betaY345F/Y368F (site-directed mutagenesis, the mutant shows 99% reduced inactivation by tyrosine nitration compared to the wild-type enzyme); betaY368F (site-directed mutagenesis, the mutant shows 46% reduced inactivation by tyrosine nitration compared to the wild-type enzyme)
Subunits: three-dimensional structures of wild-type and mutant beta-subunits, overview
pH optimum: 7.5 (ATPase activity assay at)
Temperature optimum: 27 °C (ATPase activity assay at)
Cloning: expression of His-tagged wild-type and mutant enzyme alpha, beta, and gamma subunits in Escherichia coli strain M15
Purification: recombinant His-tagged wild-type and mutant enzyme alpha, beta, and gamma subunits from Escherichia coli strain M15 by nickel affinity chromatography
Renaturation: F1 is reconstituted by using 3:3:1 molar ratios of recombinant alpha-, beta-, and gamma-subunits with a total protein concentration of 0.1 mg/ml, in the reconstitution dissolving buffer containing 10 mM Tris/succinate, pH 6.0, 0.2 mM 2-mercaptoethanol, 10% glycerol and 1% CHAPS, followed by dialysis against the reconstitution dialysis buffer containing 50 mM Tris/succinate, pH 6.0, 0.05 mM deferoxamine mesylate, 5 mM ATP, 2 mM MgCl2, 0.2 mM 2-mercaptoethanol, 10% glycerol and 1% CHAPS under constant stirring at room temperature
Names used: FoF1-ATPase

Yagi, H.; Konno, H.; Murakami-Fuse, T.; Isu, A.; Oroguchi, T.; Akutsu, H.; Ikeguchi, M.; Hisabori, T. Structural and functional analysis of the intrinsic inhibitor subunit epsilon of F1-ATPase from photosynthetic organisms (2010), Biochem. J., 425, 85-94.
Organisms: Thermosynechococcus vestitus
Protein: strain BP-1
Natural substrates and products: ADP + phosphate + H+/out <=> ATP + H2O + H+/in (the enzyme cannot synthesize ATP in the dark, but may catalyze futile ATP hydrolysis reactions)
Substrates and products: structure-function relationship of the intrinsic inhibitor subunit epsilon subunit in F1 from photosynthetic organism, overview
Metals and ions: Mg2+ (required)
Inhibitors (-): ATP synthase contains an intrinsic inhibitor subunit epsilon, that acts as an endogenous inhibitor of chloroplast F1-ATPase, structure-function analysis, overview. Inhibition of ATPase activity by the cyanobacterial epsilon subunit and the chimaeric subunits composed of the N-terminal domain from the cyanobacterium and the C-terminal domain from spinach, overview
Ki: rate constants of the epsilon-binding obtained from epsilon-inhibition, overview
Localisation: chloroplast membrane
Variants: inhibition of ATPase activity by the cyanobacterial epsilon subunit and the chimeric subunits composed of the N-terminal domain from the cyanobacterium and the C-terminal domain from spinach, overview
Subunits: structure-function relationship of the intrinsic inhibitor subunit epsilon subunit in F1 from photosynthetic organism, NMR structure of the epsilon subunits, wild-type and mrecombinant/chimeric, overview. Analysis of the flexibility of the C-terminal domains using molecular dynamics simulations, overview
Cloning: expression of the the cyano-epsilon, CF1-epsilon and the chimeric epsilon subunits in Escherichia coli strain BL21(DE3) as soluble proteins
Renaturation: denaturation of recombinant the cyano-epsilon, CF1-epsilon and the chimeric epsilon subunits, expressed from Escherichia coli strain BL21(DE3) as soluble proteins, using 8 M urea, and subsequent refolding
Names used: ATP synthase; F1-ATPase

Mitome, N.; Ono, S.; Sato, H.; Suzuki, T.; Sone, N.; Yoshida, M. Essential arginine residue of the Fo-a subunit in FoF1-ATP synthase has a role to prevent the proton shortcut without c-ring rotation in the Fo proton channel (2010), Biochem. J., 430, 171-177.
Organisms: Bacillus sp. PS3
Natural substrates and products: ADP + phosphate + H+/out <=> ATP + H2O + H+/in
Substrates and products: an essential arginine residue R169 of the Fo-alpha subunit in FoF1-ATP synthase has a role to prevent the proton shortcut without c-ring rotation in the Fo proton channel, overview
Metals and ions: Mg2+ (required)
Localisation: membrane
Variants: alphaR169A (thermophilic FoF1s with substitution of this arginine 169 in Fo alpha subunit with other residues cannot catalyse proton-coupled reactions. Mutants with substitution of this arginine residue by a small, e.g. glycine, alanine, valine, or acidic, e.g. glutamate, residue mediate the passive proton translocation. (c10-alphaR169E)FoF1 is always more efficient in proton translocation than (c10-alphaR169A)FoF1); alphaR169E (thermophilic FoF1s with substitution of this arginine 169 in Fo alpha subunit with other residues cannot catalyse proton-coupled reactions. Mutants with substitution of this arginine residue by a small, e.g. glycine, alanine, valine, or acidic, e.g. glutamate, residue mediate the passive proton translocation. (c10-alphaR169E)FoF1 is always more efficient in proton translocation than (c10-alphaR169A)FoF1); alphaR169G/Q217R (substitutions in the gamma subunit of Fo, the mutation blocks the passive proton translocation); alphaR169X (thermophilic FoF1s with substitution of this arginine 169 in Fo alpha subunit with other residues cannot catalyse proton-coupled reactions. Mutants with substitution of this arginine residue by a small, e.g. glycine, alanine, valine, or acidic, e.g. glutamate, residue mediate the passive proton translocation); gammaE56Q (substitution of Glu56 in the gamma subunit of Fo, the mutation blocks the passive proton translocation)
pH optimum: 7.5 (ATPase assay at)
Temperature optimum: 45 °C (ATPase assay at)
Cloning: expression of FoF1, tagged with His10 at the beta-subunit N-terminus, in Escherichia coli strain DK8
Purification: recombinant His10-tagged FoF1, from Echerichia coli strain DK8 by nickel affinity chromatography
Renaturation: stripping of F1 and Fo from recombinant membrane fragments, and functional purified FoF1s reconstitutions in proteoliposomes, suspended in 10 mM HEPES/NaOH, pH 7.5, 0.25 M sucrose, and 5 mM MgSO4, at 25°C
Names used: FoF1; FoF1-ATP synthase

Bulygin, V.V.; Milgrom, Y.M. Probes of inhibition of Escherichia coli F1-ATPase by 7-chloro-4-nitrobenz-2-oxa-1,3-diazole in the presence of MgADP and MgATP support a bi-site mechanism of ATP hydrolysis by the enzyme (2010), Biochemistry (Moscow), 75, 327-335.
Organisms: Escherichia coli
Reaction and mechanism: ATP + H2O + 4 H+[side 1] = ADP + phosphate + 4 H+[side 2] (substrate modulation of multi-site activity of F1 is due to the substrate binding to the second catalytic site, bi-site catalytic mechanism, effects of Mg2+, overview)
Natural substrates and products: ADP + phosphate + H+/out -> ATP + H2O + H+/in
Metals and ions: Mg2+ (required); Selenite (one of the activating anions, that stimulates MgATPase activity of EcF1, likely due to a decrease in a relative content of MgADP-inhibited EcF1 because activating anions accelerate reactivation of MgADP-inhibited enzyme)
Inhibitors (-): 7-chloro-4-nitrobenz-2-oxa-1,3-diazole (i.e. NBD-Cl, MgADP at low concentrations promotes the inhibition, whereas at higher concentrations EcF1 is protected from inhibition, that need to be higher for the mutant betaY331W, than for the wild-type enzyme. In absence of added MgATP, selenite slows down inhibition of EcF1 by 0.2 mM NBD-Cl)
KM: 0.053 mM for ATP (pH 8.0, 37°C, MgATPase activity of EcF1, in absence of selenite); 0.073 mM for ATP (pH 8.0, 37°C, MgATPase activity of EcF1, in presence of selenite)
Localisation: membrane
Variants: betaY331W (the F1 beta subunit mutant shows higher sensitivity to Mg2+ increasing the inhibitory potency of 7-chloro-4-nitrobenz-2-oxa-1,3-diazole)
Names used: ECF1; F1-ATPase

Malyan, A.N. Role of short conserved segments of alpha- and beta-subunits that link F1-ATPase catalytic and noncatalytic sites (2010), Biochemistry (Moscow), 75, 81-84.
Organisms: Bacillus sp. PS3, Rhodospirillum rubrum
Natural substrates and products: ATP + H2O + H+/in -> ADP + phosphate + H+/out (membrane de-energization makes ATP hydrolysis coupled with transmembrane proton transportation thermodynamically possible. This reaction slows down with time due to tight MgADP binding to one of the catalytic sites followed by slow reversible inactivation of the enzyme. Potency of tight MgADP binding and hence, that of enzyme inactivation, is substantially determined by asymmetric interaction between the gamma-subunit and the beta-subunits, overview. Enzymes lacking the gamma-subunit show no MgADP-induced inactivation) [Rhodospirillum rubrum, Bacillus sp. PS3]
Substrates and products: ATP + H2O + H+/in -> ADP + phosphate + H+/out [Rhodospirillum rubrum, Bacillus sp. PS3]; transduction of the conformation signal between catalytic and noncatalytic sites, linking of catalytic and noncatalytic sites of F1, overview. Linking segments invovle residues Tyr345 with Arg356, Asp352 with Arg171, and Gln172 with Arg356, structures and interactions, overview [Rhodospirillum rubrum]; transduction of the conformation signal between catalytic and noncatalytic sites, linking segments involving e.g. residues are S344, G348 from one segment and S370, S372 from the other segment of the mitochondrial F1 alpha-subunit, interactions, overview [Bacillus sp. PS3]
Metals and ions: Mg2+ (required) [Rhodospirillum rubrum, Bacillus sp. PS3]; MgADP- (the reaction slows down with time due to tight MgADP binding to one of the catalytic sites followed by slow reversible inactivation of the enzyme. Potency of tight MgADP binding and hence, that of enzyme inactivation, is substantially determined by asymmetric interaction between the gamma-subunit and the beta-subunits, overview. Enzymes lacking the gamma-subunit show no MgADP-induced inactivation) [Rhodospirillum rubrum, Bacillus sp. PS3]
Localisation: chloroplast membrane [Rhodospirillum rubrum]; membrane [Bacillus sp. PS3]; mitochondrial membrane [Rhodospirillum rubrum]
Variants: alphaF244C (the mutation causes a change in excess Mg2+-dependent degree of ATPase activity inhibition, and thus a different level of MgADP-induced inactivation of the enzyme) [Bacillus sp. PS3]; alphaG351D (mutation of a residue of a linking segment involved in transduction of the conformation signal between catalytic and noncatalytic sites) [Bacillus sp. PS3]; alphaR304C (the mutation causes a change in excess Mg2+-dependent degree of ATPase activity inhibition, and thus a different level of MgADP-induced inactivation of the enzyme) [Bacillus sp. PS3]; alphaS347F (mutation of a residue of a linking segment involved in transduction of the conformation signal between catalytic and noncatalytic sites) [Bacillus sp. PS3]; alphaS373F (mutation of a residue of a linking segment involved in transduction of the conformation signal between catalytic and noncatalytic sites) [Bacillus sp. PS3]; alphaS375F (mutation of a residue of a linking segment involved in transduction of the conformation signal between catalytic and noncatalytic sites) [Bacillus sp. PS3]; alphaY300C (the mutation causes a change in excess Mg2+-dependent degree of ATPase activity inhibition, and thus a different level of MgADP-induced inactivation of the enzyme) [Bacillus sp. PS3]; mutations at the C-terminal part of the gamma-subunit of chloroplast F1 reconstituted with the F1 alpha and beta subunits of the photosynthesizing bacterium affect conformation signal transduction between the catalytic and noncatalytic sites [Rhodospirillum rubrum]
Subunits: transduction of the conformation signal between catalytic and noncatalytic sites, linking of catalytic and noncatalytic sites of F1, overview [Rhodospirillum rubrum]; transduction of the conformation signal between catalytic and noncatalytic sites, overview [Bacillus sp. PS3]
Names used: F1-ATPase [Rhodospirillum rubrum, Bacillus sp. PS3]